FURIN (Homo sapiens): relations recorded in PhosphoSitePlus

FURIN has its phosphorylation controlled by CSNK2A1 [PMID 8846780, 21983960, 22617229, 24719451, 28743825].